EC 1.3.1.72: DELTA24-sterol reductase (BRENDA) (part 2 of 3)
Reaction: 5alpha-Cholest-7-en-3beta-ol + NADP+ = 5alpha-cholesta-7,24-dien-3beta-ol + NADPH + H+
Variants in Homo sapiens: Y300F (site-directed mutagenesis, compared with wild-type DHCR24, the mutant Y299F stable cells contain comparable DHCR24 mRNA expression while having reduced DHCR24 protein levels, the mutant enzyme activity is similar to the wild-type) [Luu 2014]; Y321F (site-directed mutagenesis, the mutant enzyme activity is similar to the wild-type) [Luu 2014]; Y507F (site-directed mutagenesis, the mutant enzyme activity is reduced by 60% compared to the wild-type) [Luu 2014]; the DHCR24 gene is knocked down by siRNA, DHCR24 knockdown decreases DHCR24 activity almost completely in CHO-EV and CHO-DHCR24 Y471S compared with CHODHCR24 cells [Luu 2015]; Y471S (a desmosterolosis mutant of DHCR24 that results in a complete loss of DHCR24 activity) [Luu 2015]; construction of a specific chimeric antibody 2-152a MAb [Saito 2015]; neuroblastoma N2A cells are infected with adenovirus expressing myc-tagged DHCR24 (Ad-DHCR24) or lacZ (Ad-lacZ, serving as a control) and subjected to endoplasmic reticulum-stress, induced with tunicamycin. Cells infected with Ad-DHCR24-myc are resistant to TM-induced apoptosis, and show weaker level of caspase-12 activity. The cells also exhibit lower levels of Bip and CHOP proteins than Ad-LacZ-infected cells. A stronger and rapid activation of PERK, and a prolonged activation of JNK and p38 are observed in Ad-LacZinfected cells. The generation of intracellular reactive oxygen species from endoplasmic reticulum stress is also diminished by the overexpression of DHCR24 and intracellular cholesterol level is elevated, accompanied by a well-organized formation of caveolae (cholesterol-rich microdomain) on the plasma membrane, and improved colocalization of caveolin-1 and insulin-like growth factor 1 receptor. DHCR24 can protect neuronal cells from apoptosis induced by endoplasmic reticulum stress [Lu 2014b]; E191K (site-directed mutagenesis, mutation of a FAD binding domain residue, 19.9% of wild-type activity remain) [Zerenturk 2013]; E480K (site-directed mutagenesis, mutation of a C-terminal domain residue, about 50% of wild-type activity remain) [Zerenturk 2013]; K306N (site-directed mutagenesis, mutation of a C-terminal domain residue, 49.8% of wild-type activity remain) [Zerenturk 2013]; N294T (site-directed mutagenesis, mutation of a C-terminal domain residue, 14.4% of wild-type activity remain) [Zerenturk 2013]; R103C (site-directed mutagenesis, mutation of a FAD binding domain residue) [Zerenturk 2013]; R94H (site-directed mutagenesis, mutation of a FAD binding domain residue, about 20% of wild-type activity remain) [Zerenturk 2013]
Variants in Homo sapiens: Y471S (site-directed mutagenesis, mutation of a C-terminal domain residue, inactive mutant) [Zerenturk 2013]
Subunits in Homo sapiens: x * 60100, sequence calculation [Waterham 2001]; x * 60100, about, sequence calculation [Zerenturk 2013]
Molecular weight in Homo sapiens: 60100 Da (x * 60100, sequence calculation) [Waterham 2001]; 60000 Da (SDS-PAGE) [Kuehnle 2008]
pH optimum in Homo sapiens: 7.2 (assay at) [Waterham 2001]; 7.6 (assay at) [Fernandez 2002]
Temperature optimum in Homo sapiens: 37 °C (assay at) [Filipovic 1987, Waterham 2001, Fernandez 2002]
Oxidation stability in Homo sapiens: seladin-1 expression is up-regulated in an acute response and down-regulated in a chronic response to oxidative stress [Kuehnle 2008]
Cloning in Homo sapiens: gene DHCR24, DNA and amino acid sequence determination and analysis of wild-type and natural desmosterolysis mutant genes, chromosomal mapping to 1p31.1-p33, functional expression of wild-type and mutant enzymes in Saccharomyces cerevisiae [Waterham 2001]; RzM6-0d cells are transduced with DHCR24 lentivirus. Expression of DHCR24 from pGEM-T easy vector via in vitro translation using reticulocyte lysate. Expression of HA- or FLAG-tagged DHCR24 in RzM6 or HepG2 cells. Expression of GFP- and FLAG-tagged DHCR24 in 293FT cells [Nishimura 2009]; expressed in CHO cells [Zerenturk 2012a]; expressed as a EGFP-fusion protein in murine neuroblastoma cell line N2A [Lu 2012]; recombinant expression of truncated DHCR24 (DELTA23 DHCR24) with a V5 epitope tag at either the N-terminus (V5-DHCR24) or C-terminus (DHCR24-V5) in CHO-7 cells, and the cellular localization of DELTA23 DHCR24 is primarily to the membrane fraction like the wild-type [Zerenturk 2014]; ectopic expression of wild-type and mutant human DHCR24s in CHO-7 cells that are deficient for DHCR24 through specific siRNA knockout, quantitative real-time RT-PCR enzyme expression analysis [Luu 2014]; generation of plasmids pcDNA5-DHCR7-myc/FRT and pcDNA5-DHCR24-V5/FRT, and of DHCR24 mutant plasmid pcDNA5-DHCR24 Y471S-V5/FRT, the latter is stably recombinantly expressed in CHO-7 cells, stable overexpression of inactive DHCR24 mutant Y471S in CHO-7 cells, quantitative real-time PCR expression analysis [Luu 2015]; construction of a recombinant adenovirus driving DHCR24 expression vector specific for neurons with neuron-specific promoter, synapsin-1 (SYN1), cloning of a SYN1 promoter DNA fragment of human enzyme DHCR24, and transfection of recombinant Ad-hSYN1-DHCR24 into HEK AD-293, N2A (mouse neuroblastoma), and MIN6 (mouse pancreatic carcinoma) cells. DHCR24 is specially expressed in HEK AD-293 and N2A cells, but not in MIN6 cells. Adenovirus transfection inhibits apoptosis through scavenging excess reactive oxygen species, and recombinant DHCR24 adenoviruse induces neuron-specific DHCR24 expression [Lu 2014a]; the DHCR24 gene locus is 1p32.3, spans about 46.4 kb, and comprises eight introns and nine exons, promoter map of human DHCR24, phylogenetic tree [Zerenturk 2013]
Purification in Homo sapiens: partially from transgenic CHO cells by subcellular fractionation and membrane isolation [Zerenturk 2014]
Application in Homo sapiens: medicine (DHCR24 gene therapy might be useful for treatment of Alzheimer's disease) [Lu 2014a]; medicine (surface DHCR24 can be a valuable target for hepatitis C virus-related hepatocellular carcinoma therapy, and 2-152a MAb appears to be useful for this targeted therapy) [Saito 2015]; pharmacology (3beta-hydroxysterol DELTA24-reductase on the surface of hepatitis C virus-related hepatocellular carcinoma cells can be a target for molecular targeting therapy) [Saito 2015]
Names used in Homo sapiens: 3beta-hydroxysterol DELTA24-reductase [Waterham 2001, Nishimura 2009, Zerenturk 2012a, Zerenturk 2014, Luu 2014, Saito 2015, Zerenturk 2013]; DHCR24 [Waterham 2001, Kuehnle 2008, Nishimura 2009, Zerenturk 2012a, Zerenturk 2012b, Lu 2012, Yoshinari 2012, Zerenturk 2014, Wu 2013, Luu 2014, Luu 2015, Lu 2014a, Lu 2014b, Zerenturk 2013, Kohlhaas 2021, Mueller 2017]; enzyme belongs to the family of flavin adenine dinucleotide-dependent oxidoreductases [Waterham 2001]; desmosterol reductase [Fernandez 2002]; lanosterol reductase [Fernandez 2002]; sterol 24DELTA-reductase [Fernandez 2002]; 3beta-hydroxysterol-delta24 reductase [Kuehnle 2008]; seladin-1 [Kuehnle 2008, Pedretti 2008, Zerenturk 2012a, Kohlhaas 2021, Mueller 2017]; 3-beta-hydroxysterol-DELTA24-reductase [Pedretti 2008]; DHCR24 (catalyzes the last step of the cholesterol biosynthesis) [Pedretti 2008]; 3beta-hydroxysteroid-DELTA24 reductase [Wu 2013, Lu 2014a]; dehydrocholesterol reductase [Luu 2015]; 3 beta-hydroxysteroid-DELTA 24 reductase [Lu 2014b]; seladin-1 (selective Alzheimer's disease indicator 1) [Zerenturk 2013]; sterol DELTA24-reductase [Zerenturk 2013]; 24-dehydrocholesterol reductase [Kohlhaas 2021]; DELTA24-dehydrocholesterol reductase [Mueller 2017]

Protein in Rattus norvegicus: male sprague-dawley rats [Bae 1997, Cho 1998]; studied in [Filipovic 1987, Fernandez 2002, Yavuz 2021]; Dhcr24 (Q5BQE6) [Lu 2014a]
Reaction and mechanism in Rattus norvegicus: 5alpha-cholest-7-en-3beta-ol + NADP+ = 5alpha-cholesta-7,24-dien-3beta-ol + NADPH + H+ (anaerobic reduction of 24(25)-enes of lanosterol and other obligatory intermediates of cholesterol biosynthesis from lanosterol) [Bae 1997]; 5alpha-cholest-7-en-3beta-ol + NADP+ = 5alpha-cholesta-7,24-dien-3beta-ol + NADPH + H+ (regulation, enzyme induction, dietary induction) [Bae 1997]
Natural substrates and products in Rattus norvegicus: 5alpha-cholesta-7,24-dien-3beta-ol + NADPH -> 5alpha-cholesta-7-en-3beta-ol + NADP+ (C-24 reduction of sterols probably takes place straight after sterol DELTA8-7 isomerization of zymosterol, which occurs several steps after C-32 demethylation of lanosterol in the 19-step pathway of cholesterol biosynthesis from lanosterol) [Bae 1997]; 5alpha-cholesta-7,24-dien-3beta-ol + NADPH -> 5alpha-cholesta-7-en-3beta-ol + NADP+ (C-24 reduction of DELTA7,24-diene) [Bae 1997]; 5alpha-cholesta-7,24-dien-3beta-ol + NADPH -> 5alpha-cholesta-7-en-3beta-ol + NADP+ (most reactive, probably natural substrate) [Bae 1997]; anaerobic reduction of 24(25)-enes of lanosterol and other obligatory intermediates of cholesterol biosynthesis from lanosterol in mammals to produce 24(25)-dihydrosterols [Bae 1997]; C-24 reduction of sterols probably takes place straight after sterol DELTA8-7 isomerization of zymosterol, which occurs several steps after C-32 demethylation of lanosterol in the 19-step pathway of cholesterol biosynthesis from lanosterol [Bae 1997]; cholesterogenic enzyme [Bae 1997, Filipovic 1987]; important enzyme in the 19-step pathway of cholesterol biosynthesis from lanosterol [Bae 1997, Filipovic 1987]; desmosterol + NADPH -> cholesterol + NADP+ (5alpha-cholesta-5,24-dien-3beta-ol) [Filipovic 1987]; reduction of DELTA24 double bond is one of the necessary reactions during cholesterol synthesis [Filipovic 1987]; 5alpha-cholesta-7,24-dien-3beta-ol + NADPH -> 5alpha-cholest-7-en-3beta-ol + NADP+ (step in the biosynthesis of cholesterol from lanosterol) [Cho 1998, Fernandez 2002]; cholesta-5,7,24-trien-3beta-ol + NADPH -> cholest-5,7-dien-3beta-ol + NADP+ (step in the biosynthesis of cholesterol from lanosterol) [Fernandez 2002]; desmosterol + NADPH -> cholesterol + NADP+ (step in the biosynthesis of cholesterol from lanosterol) [Fernandez 2002]; lanosterol + NADPH -> 24-dihydrolanosterol + NADP+ (step in the biosynthesis of cholesterol from lanosterol) [Fernandez 2002]; desmosterol + NADPH + H+ -> cholesterol + NADP+ [Yavuz 2021]
Substrates and products in Rattus norvegicus: 4,4-dimethyl-5alpha-cholesta-8,24-dien-3beta-ol + NADPH -> 4,4-dimethyl-5alpha-cholesta-8-en-3beta-ol + NADP+ [Bae 1997]; 5alpha-cholesta-7,24-dien-3beta-ol + NADPH -> 5alpha-cholesta-7-en-3beta-ol + NADP+ (most reactive, best substrate, 17.8fold activity compared with lanosterol, 4,4',14alpha-trimethyl-5alpha-cholesta-8,24-dien-3beta-ol; product: lathosterol) [Bae 1997]; cholesta-5,7,24-trien-3beta-ol + NADPH + H+ -> cholesta-5,7-dien-3beta-ol + NADP+ [Bae 1997]; desmosterol + NADPH -> cholesterol + NADP+ (5.5fold activity compared with lanosterol, 4,4',14alpha-trimethyl-5alpha-cholesta-8,24-dien-3beta-ol) [Bae 1997]; desmosterol + NADPH -> cholesterol + NADP+ (5alpha-cholesta-5,24-dien-3beta-ol) [Bae 1997]; lanosterol + NADPH -> 4,4,14alpha-trimethyl-5alpha-cholesta-8-en-3beta-ol + NADP+ (14alpha-methyl demethylase activity is dominant over 24-reductase activity, and blockade or removal of 14alpha-methyl demethylase activity is absolutely required for the detection of maximal 24-reductase activity when lanosterol substrate is present) [Bae 1997]; lanosterol + NADPH -> 4,4,14alpha-trimethyl-5alpha-cholesta-8-en-3beta-ol + NADP+ (4,4',14alpha-trimethyl-5alpha-cholesta-8,24-dien-3beta-ol) [Bae 1997, Filipovic 1987]; substrate specificity [Bae 1997]; substrate specificity studies [Bae 1997]; zymosterol + NADPH -> 5alpha-cholesta-8-en-3beta-ol + NADP+ (6.1fold activity compared with lanosterol, 4,4',14alpha-trimethyl-5alpha-cholesta-8,24-dien-3beta-ol) [Bae 1997]; zymosterol + NADPH -> 5alpha-cholesta-8-en-3beta-ol + NADP+ (5alpha-cholesta-8,24-dien-3beta-ol) [Bae 1997]; catalyzes reduction of DELTA24 double bond [Filipovic 1987]; 5alpha-cholesta-7,24-dien-3beta-ol + NADPH -> 5alpha-cholest-7-en-3beta-ol + NADP+ (product: i.e. lathosterol) [Cho 1998]; 5alpha-cholesta-7,24-dien-3beta-ol + NADPH -> 5alpha-cholest-7-en-3beta-ol + NADP+ (best substrate; product: i.e.lathosterol) [Fernandez 2002]; cholesta-5,7,24-trien-3beta-ol + NADPH -> cholest-5,7-dien-3beta-ol + NADP+ [Fernandez 2002]; desmosterol + NADPH -> cholesterol + NADP+ [Fernandez 2002]; lanosterol + NADPH -> 24-dihydrolanosterol + NADP+ [Fernandez 2002]; zymosterol + NADPH -> 5alpha-cholesta-8-en-3beta-ol + NADP+ [Fernandez 2002]
Cofactors in Rattus norvegicus: NADPH [Bae 1997, Filipovic 1987, Cho 1998, Fernandez 2002]
Activators (+) in Rattus norvegicus: cholestyramine (120fold induction and activation by feeding 5% cholestyramine plus 0.1% lovastatin, CL-diet, and by modulating diurnal variation) [Bae 1997]; CO (substrate lanosterol: required to inhibit 14alpha-methyl demethylase, 14alpha-demethylation of lanosterol. 14alpha-methyl demethylase activity is dominant over 24-reductase activity, and blockade or removal of 14alpha-methyl demethylase activity is absolutely required for the detection of maximal 24-reductase activity when lanosterol substrate is present. 24-reductase activity is activated in time-dependent manner when 14alpha-methyl demethylase is blocked by CO treatment) [Bae 1997]; ketoconazole (substrate lanosterol: dose-dependent activation, less effective than miconazole, required to inhibit 14alpha-methyl demethylase, 14alpha-demethylation of lanosterol. 14alpha-methyl demethylase activity is dominant over 24-reductase activity, and blockade or removal of 14alpha-methyl demethylase activity is absolutely required for the detection of maximal 24-reductase activity when lanosterol substrate is present) [Bae 1997]; lovastatin (120fold induction and activation by feeding 5% cholestyramine plus 0.1% lovastatin, CL-diet, and by modulating diurnal variation) [Bae 1997]; miconazole (substrate lanosterol: dose-dependent activation, maximum activation with about 0.01 mM miconazole, required to inhibit 14alpha-methyl demethylase, 14alpha-demethylation of lanosterol. 14alpha-methyl demethylase activity is dominant over 24-reductase activity, and blockade or removal of 14alpha-methyl demethylase activity is absolutely required for the detection of maximal 24-reductase activity when lanosterol substrate is present) [Bae 1997]
Inhibitors (-) in Rattus norvegicus: 3-beta-(2-(diethylamino)ethoxy)androst-5-en-17-one (U18666A, non-competitive inhibition, Ki: 0.000157 mM, IC50 about 0.00015 mM, 690fold higher affinity for the enzyme than substrate lanosterol) [Bae 1997]; no inhibition by lovastatin, mevalonolactone, Squalestatin 1, (E)-N-ethyl-N-(6,6-dimethyl-2-hepten-4-ynyl)-3-((3,3'-bithiophen-5-yl)methoxy)benzenemethanamine, NB-598, trans-1,4-bis(2-chlorobenzylaminomethyl)cyclohexane dihydrochloride, AY-9944 and CN- ion [Bae 1997]; Triparanol (4-chloro-alpha-[4-[2-diethylaminoethoxy]phenyl]-alpha-(4-methylphenyl)benze-methanol; non-competitive inhibition, specific inhibitor, Ki: 0.000523 mM, IC50 about 0.0008 mM, 208fold higher affinity for the enzyme than substrate lanosterol) [Bae 1997]; 3-beta-(2-(diethylamino)ethoxy)androst-5-en-17-one [Filipovic 1987]; Calmodulin antagonists (calmodulin antagonists inhibit reduction of DELTA24 double bond; specific, dose-dependent inhibition) [Filipovic 1987]; N-(6-aminohexyl)-5-chloro-1-naphthalene sulfonamide (70% inhibition; W-7, specific, dose-dependent inhibition) [Filipovic 1987]; Trifluoperazine (73% inhibition; specific, dose-dependent inhibition) [Filipovic 1987]; Triparanol (1-[p-(beta-diethylaminoethoxy)-phenyl]-1-(p-tolyl)-2-(p-chlorophenyl)-ethanol, MER 29) [Filipovic 1987]; tamoxifen (inhibition mechanism and pattern, uncompetitive, 50% inhibition at 0.004 mM, cytotoxic in vivo, inhibitory effect on th whole cholesterol biosynthetic pathway, overview) [Cho 1998]; 5,22-cholestedien-3beta-ol (desmosterol isomer, competitive inhibition) [Fernandez 2002]; brassicasterol (DELTA22-unsaturated phytosterol, competitive inhibition) [Fernandez 2002]; ergosterol (DELTA22-unsaturated phytosterol, competitive inhibition) [Fernandez 2002]; inhibition mechanism of DELTA22-unsaturated phytosterols [Fernandez 2002]; stigmasterol (DELTA22-unsaturated phytosterol, competitive inhibition) [Fernandez 2002]
Ki in Rattus norvegicus: 0.000157 mM for 3-beta-(2-(diethylamino)ethoxy)androst-5-en-17-one [Bae 1997]; 0.000523 mM for Triparanol [Bae 1997]; 0.0041 mM for tamoxifen [Cho 1998]; 0.0033 mM for 5,22-cholestedien-3beta-ol (pH 7.6, 37°C) [Fernandez 2002]; 0.037 mM for ergosterol (pH 7.6, 37°C) [Fernandez 2002]; 0.041 mM for stigmasterol (pH 7.6, 37°C) [Fernandez 2002]; 0.043 mM for brassicasterol (pH 7.6, 37°C) [Fernandez 2002]
IC50 in Rattus norvegicus: 0.00015 mM for 3-beta-(2-(diethylamino)ethoxy)androst-5-en-17-one (U18666A, non-competitive inhibition, Ki: 0.000157 mM, IC50 about 0.00015 mM, 690fold higher affinity for the enzyme than substrate lanosterol) [Bae 1997]; 0.0008 mM for Triparanol (non-competitive inhibition, specific inhibitor, Ki: 0.000523 mM, IC50 about 0.0008 mM, 208fold higher affinity for the enzyme than substrate lanosterol) [Bae 1997]
KM in Rattus norvegicus: kinetic behaviour and kinetic data [Bae 1997]; 0.037 mM for 5alpha-cholesta-7,24-dien-3beta-ol [Bae 1997]; 0.109 mM for 4,4',14alpha-trimethyl-5alpha-cholesta-8,24-dien-3beta-ol (lanosterol) [Bae 1997]; 0.163 mM for 5alpha-cholesta-5,24-dien-3beta-ol (desmosterol) [Bae 1997]; 0.176 mM for 5alpha-cholesta-8,24-dien-3beta-ol (zymosterol) [Bae 1997]; 26.3 mM for desmosterol (pH 7.6, 37°C) [Fernandez 2002]
Specific activity in Rattus norvegicus: 0.0015 µmol/min/mg (substrate: 5alpha-cholesta-7,24-dien-3beta-ol) [Bae 1997]
Function in Rattus norvegicus: physiological function (the enzyme has neuroprotective and cholesterol-synthesizing activities. DHCR24 overexpression confers neuroprotection against apoptosis caused by amyloid beta deposition) [Lu 2014a]
Expression in Rattus norvegicus: down-regulated (the mRNA expression of the enzyme is significantly decreased in the cortical neurons treated with 0.00001 mM 1,25-dihydroxyvitamin D3) [Yavuz 2021]; up-regulated (enzyme mRNA expression level is significantly increased in protein disulfide isomerase A3 siRNA-treated neurons) [Yavuz 2021]
Localisation in Rattus norvegicus: membrane (membrane-bound) [Bae 1997]; microsome (microsome-bound) [Bae 1997, Filipovic 1987]; microsome [Cho 1998, Fernandez 2002]; membrane (bound) [Fernandez 2002]; endoplasmic reticulum [Lu 2014a]
Source tissue in Rattus norvegicus: hepatocyte [Bae 1997]; liver [Bae 1997, Filipovic 1987, Cho 1998, Fernandez 2002, Lu 2014a]; brain [Lu 2014a]; colon [Lu 2014a]; heart [Lu 2014a]; lung [Lu 2014a]; embryo [Yavuz 2021]; primary cortical neuron [Yavuz 2021]
Subunits in Rattus norvegicus: x * 54000, SDS-PAGE [Yavuz 2021]
pH optimum in Rattus norvegicus: 6.2 (assay at, anaerobically) [Bae 1997]; 6.5 [Bae 1997]; 7.6 (assay at) [Fernandez 2002]
Temperature optimum in Rattus norvegicus: 37 °C (assay at, anaerobically) [Bae 1997]; 37 °C (assay at) [Filipovic 1987, Fernandez 2002]
Cloning in Rattus norvegicus: construction of a recombinant adenovirus driving DHCR24 expression vector specific for neurons with neuron-specific promoter, synapsin-1 (SYN1), cloning of a SYN1 promoter DNA fragment of rat enzyme DHCR24, and transfection of recombinant Ad-rSYN1-DHCR24 into HEK AD-293, N2A (mouse neuroblastoma), and MIN6 (mouse pancreatic carcinoma) cells. DHCR24 is specially expressed in HEK AD-293 and N2A cells, but not in MIN6 cells. Adenovirus transfection inhibits apoptosis through scavenging excess reactive oxygen species, and recombinant DHCR24 adenoviruse induces neuron-specific DHCR24 expression [Lu 2014a]
Names used in Rattus norvegicus: sterol DELTA24-reductase [Cho 1998]; desmosterol reductase [Fernandez 2002]; lanosterol reductase [Fernandez 2002]; sterol 24DELTA-reductase [Fernandez 2002]; 3beta-hydroxysteroid-DELTA24 reductase [Lu 2014a]; DHCR24 [Lu 2014a, Yavuz 2021]; 24-dehydrocholesterol reductase [Yavuz 2021]

Protein in Mus musculus: Dhcr24 (Q8VCH6) [Mirza 2006]; studied in [Lu 2008, Rodriguez-Acebes 2009, Stevenson 2009, Mirza 2012, Yoshinari 2012, Koerner 2019]
Natural substrates and products in Mus musculus: 5alpha-cholest-7-en-3beta-ol + NADP+ <=> 5alpha-cholesta-7,24-dien-3beta-ol + NADPH + H+ [Rodriguez-Acebes 2009, Stevenson 2009]; desmosterol + NADPH + H+ -> cholesterol + NADP+ [Koerner 2019]; lanosterol + NADPH + H+ -> dihydrolanosterol + NADP+ [Koerner 2019]
Substrates and products in Mus musculus: desmosterol + NADPH -> cholesterol + NADP+ [Mirza 2006]; 5alpha-cholesta-7,24-dien-3beta-ol + NADPH -> 5alpha-cholest-7-en-3beta-ol + NADP+ [Lu 2008]; intracellular generation of reactive oxygen species in response to H2O2 is diminished in the presence of DHCR24, suggesting a reactive oxygen species-scavenging activity of DHCR24 [Lu 2008]
Cofactors in Mus musculus: NADPH [Lu 2008]
Inhibitors (-) in Mus musculus: SH42 (potent inhibitor) [Koerner 2019]
IC50 in Mus musculus: 0.000005 mM for SH42 (pH and temperature not specified in the publication) [Koerner 2019]
Function in Mus musculus: metabolism (desmosterol suffice as a cholesterol replacement. Although a wide range of sterols and cholesterol analogues such as beta-sitosterol, ergosterol and 5beta-cholestan-3beta-ol are unable to support cell proliferation, while 5alpha-cholestan-3beta-ol, i.e. dihydrocholesterol, can do so, pathway regulation, detailed overview) [Rodriguez-Acebes 2009]; J774 cells, that lack a full-length transcript for DHCR24, consequently accumulate desmosterol [Rodriguez-Acebes 2009, Stevenson 2009]; while cholesterol itself may not be unique in its ability to sustain mammalian life, sterols very much like cholesterol, such as desmosterol, appear to be absolutely required [Rodriguez-Acebes 2009, Stevenson 2009]; metabolism (desmosterol suffice as a cholesterol replacement. Although a wide range of sterols and cholesterol analogues such as beta-sitosterol, ergosterol and 5beta-cholestan-3beta-ol are unable to support cell proliferation, 5alpha-cholestan-3beta-ol, i.e. dihydrocholesterol, and desmosterol can) [Stevenson 2009]; malfunction (DHCR24 knockout mice die within a few hours after birth. Cultured metatarsal bones from newborn knockout mice show a significant retarded growth. Absence of proliferating chondrocytes in the growth plate and abnormal hypertrophy of prehypertrophic chondrocytes are observed in the bones from knockout mice) [Mirza 2012]; malfunction (insulin-induced reactive oxygen species production is enhanced by siRNA for DHCR24) [Mirza 2012]; malfunction (overexpression of DHCR24 protects ATDC5 cells from H2O2-induces hypertrophy. Insulin-induced hypertrophic differentiation of ATDC5 cells is associated with production of reactive oxygen species and pretreatment of the cells with siRNA for DHCR24 mRNA accelerates the hypertrophic differentiation) [Mirza 2012]; malfunction (enzyme inhibition leads to increased inflammation resolution and selectively decreases proinflammatory cell influx) [Koerner 2019]
Expression in Mus musculus: up-regulated (activation of constitutive androstane receptor (CAR) in mouse livers increases mRNA levels of mouse Dhcr24 and human DHCR24) [Yoshinari 2012]
Localisation in Mus musculus: endoplasmic reticulum [Lu 2008]
Source tissue in Mus musculus: epidermis (abundantly expressed throughout the epidermis except for the stratum corneum and in hair follicles) [Mirza 2006]; no activity in J774 cells, that lack a full-length transcript for DHCR24. J774 cells are able to grow indefinitely after the virtually total replacement of cholesterol by desmosterol, i.e. J774-D cells [Rodriguez-Acebes 2009]; no activity in J774 cells, that lack a full-length transcript for DHCR24 [Stevenson 2009]; ATDC-5 cell [Mirza 2012]; liver [Yoshinari 2012]; peritoneal cell line [Koerner 2019]
Variants in Mus musculus: DHCR24 knockout mice, development of the epidermis, especially keratinization, is impaired, altered expression of filaggrin, loricrin, and involcrin, transepidermal water loss is markedly increased, impaired skin barrier function [Mirza 2006]
Cloning in Mus musculus: expressed in Mus musculus embryonic fibroblasts and PC-12 cells infected with adenovirus [Lu 2008]; quantitative real-time PCR DHCR24 expression analysis [Rodriguez-Acebes 2009]; overexpressed in ATDC-5 cells [Mirza 2012]
Application in Mus musculus: medicine (DHCR24 plays crucial role for skin development and its proper function) [Mirza 2006]
Names used in Mus musculus: 3beta-hydroxysterol-delta24 reductase [Mirza 2006, Mirza 2012]; DHCR24 [Mirza 2006, Lu 2008, Rodriguez-Acebes 2009, Stevenson 2009, Yoshinari 2012, Koerner 2019]; 3beta-hydroxysteroid-DELTA24 reductase [Lu 2008]; 3beta -hydroxysterol DELTA24-reductase [Rodriguez-Acebes 2009, Stevenson 2009]; sterol-DELTA24-reductase [Rodriguez-Acebes 2009, Stevenson 2009]; DELTA24-dehydrocholesterol reductase [Koerner 2019]; seladin-1 [Koerner 2019]

References:
[Bae 1997] Bae, S.H.; Paik, Y.K. Cholesterol biosynthesis from lanosterol: development of a novel assay method and characterization of rat liver microsomal lanosterol DELTA24-reductase (1997), Biochem. J., 326, 609-616.
[Filipovic 1987] Filipovic, I.; Buddecke, E. Calmodulin antagonists suppress cholesterol synthesis by inhibiting sterol DELTA24 reductase (1987), Lipids, 22, 261-265.
[Cho 1998] Cho, S.Y.; Kim, J.H.; Paik, Y.K. Cholesterol biosynthesis from lanosterol: differential inhibition of sterol DELTA8-isomerase and other lanosterol-converting enzymes by tamoxifen (1998), Mol. Cells, 8, 233-239.
[Waterham 2001] Waterham, H.R.; Koster, J.; Romeijn, G.J.; Hennekam, R.C.M.; Vreken, P.; Andersson, H.C.; FitzPatrick, D.R.; Kelley, R.I.; Wanders, R.J.A. Mutations in the 3beta-hydroxysterol DELTA24-reductase gene cause desmosterolosis, an autosomal recessive disorder of cholesterol biosynthesis (2001), Am. J. Hum. Genet., 69, 685-694.
[Fernandez 2002] Fernandez, C.; Suarez, Y.; Ferruelo, A.J.; Gomez-Coronado, D.; Lasuncion, M.A. Inhibition of cholesterol biosynthesis by DELTA22-unsaturated phytosterols via competitive inhibition of sterol DELTA24-reductase in mammalian cells (2002), Biochem. J., 366, 109-119.
[Mirza 2006] Mirza, R.; Hayasaka, S.; Takagishi, Y.; Kambe, F.; Ohmori, S.; Maki, K.; Yamamoto, M.; Murakami, K.; Kaji, T.; Zadworny, D.; Murata, Y.; Seo, H. DHCR24 gene knockout mice demonstrate lethal dermopathy with differentiation and maturation defects in the epidermis (2006), J. Invest. Dermatol., 126, 638-647.
[Lu 2008] Lu, X.; Kambe, F.; Cao, X.; Kozaki, Y.; Kaji, T.; Ishii, T.; Seo, H. 3beta-Hydroxysteroid-DELTA24 reductase is a hydrogen peroxide scavenger, protecting cells from oxidative stress-induced apoptosis (2008), Endocrinology, 149, 3267-3273.
[Kuehnle 2008] Kuehnle, K.; Crameri, A.; Kaelin, R.E.; Luciani, P.; Benvenuti, S.; Peri, A.; Ratti, F.; Rodolfo, M.; Kulic, L.; Heppner, F.L.; Nitsch, R.M.; Mohajeri, M.H. Prosurvival effect of DHCR24/seladin-1 in acute and chronic responses to oxidative stress (2008), Mol. Cell. Biol., 28, 539-550.
[Pedretti 2008] Pedretti, A.; Bocci, E.; Maggi, R.; Vistoli, G. Homology modelling of human DHCR24 (seladin-1) and analysis of its binding properties through molecular docking and dynamics simulations (2008), Steroids, 73, 708-719.
[Rodriguez-Acebes 2009] Rodriguez-Acebes, S.; de la Cueva, P.; Fernandez-Hernando, C.; Ferruelo, A.J.; Lasuncion, M.A.; Rawson, R.B.; Martinez-Botas, J.; Gomez-Coronado, D. Desmosterol can replace cholesterol in sustaining cell proliferation and regulating the SREBP pathway in a sterol-DELTA24-reductase-deficient cell line (2009), Biochem. J., 420, 305-315.
[Stevenson 2009] Stevenson, J.; Brown, A.J. How essential is cholesterol? (2009), Biochem. J., 420, e1-e4.
[Nishimura 2009] Nishimura, T.; Kohara, M.; Izumi, K.; Kasama, Y.; Hirata, Y.; Huang, Y.; Shuda, M.; Mukaidani, C.; Takano, T.; Tokunaga, Y.; Nuriya, H.; Satoh, M.; Saito, M.; Kai, C.; Tsukiyama-Kohara, K. Hepatitis C virus impairs p53 via persistent overexpression of 3beta-hydroxysterol DELTA24-reductase (2009), J. Biol. Chem., 284, 36442-36452.
[Zerenturk 2012a] Zerenturk, E.J.; Kristiana, I.; Gill, S.; Brown, A.J. The endogenous regulator 24(S),25-epoxycholesterol inhibits cholesterol synthesis at DHCR24 (Seladin-1) (2012), Biochim. Biophys. Acta, 1821, 1269-1277.
[Zerenturk 2012b] Zerenturk, E.J.; Sharpe, L.J.; Brown, A.J. Sterols regulate 3beta-hydroxysterol DELTA24-reductase (DHCR24) via dual sterol regulatory elements: cooperative induction of key enzymes in lipid synthesis by Sterol Regulatory Element Binding Proteins (2012), Biochim. Biophys. Acta, 1821, 1350-1360.
[Mirza 2012] Mirza, R.; Qiao, S.; Tateyama, K.; Miyamoto, T.; Xiuli, L.; Seo, H. 3beta-Hydroxysterol-Delta24 reductase plays an important role in long bone growth by protecting chondrocytes from reactive oxygen species (2012), J. Bone Miner. Metab., 30, 144-153.
[Lu 2012] Lu, X.; Li, Y.; Liu, J.; Cao, X.; Wang, X.; Wang, D.; Seo, H.; Gao, B. The membrane topological analysis of 3beta-hydroxysteroid-DELTA24 reductase (DHCR24) on endoplasmic reticulum (2012), J. Mol. Endocrinol., 48, 1-9.
[Yoshinari 2012] Yoshinari, K.; Ohno, H.; Benoki, S.; Yamazoe, Y. Constitutive androstane receptor transactivates the hepatic expression of mouse Dhcr24 and human DHCR24 encoding a cholesterogenic enzyme 24-dehydrocholesterol reductase (2012), Toxicol. Lett., 208, 185-191.
[Zerenturk 2014] Zerenturk, E.J.; Sharpe, L.J.; Brown, A.J. DHCR24 associates strongly with the endoplasmic reticulum beyond predicted membrane domains implications for the activities of this multi-functional enzyme (2014), Biosci. Rep., 34, e00098 .
[Wu 2013] Wu, B.; Chen, K.; Shrestha, S.; Ong, K.; Barter, P.; Rye, K. High-density lipoproteins inhibit vascular endothelial inflammation by increasing 3beta-hydroxysteroid-DELTA24 reductase expression and inducing heme oxygenase-1 (2013), Circ. Res., 112, 278-288 .
[Luu 2014] Luu, W.; Zerenturk, E.J.; Kristiana, I.; Bucknall, M.P.; Sharpe, L.J.; Brown, A.J. Signaling regulates activity of DHCR24, the final enzyme in cholesterol synthesis (2014), J. Lipid Res., 55, 410-420 .
[Luu 2015] Luu, W.; Hart-Smith, G.; Sharpe, L.J.; Brown, A.J. The terminal enzymes of cholesterol synthesis, DHCR24 and DHCR7, interact physically and functionally (2015), J. Lipid Res., 56, 888-897 .
[Lu 2014a] Lu, X.; Jia, D.; Zhao, C.; Wang, W.; Liu, T.; Chen, S.; Quan, X.; Sun, D.; Gao, B. Recombinant adenovirus-mediated overexpression of 3beta-hydroxysteroid-DELTA24 reductase (2014), Neural Regen. Res., 9, 504-512 .
[Saito 2015] Saito, M.; Takano, T.; Nishimura, T.; Kohara, M.; Tsukiyama-Kohara, K. 3beta-hydroxysterol DELTA24-reductase on the surface of hepatitis C virus-related hepatocellular carcinoma cells can be a target for molecular targeting therapy (2015), PLoS ONE, 10, e0124197 .
[Lu 2014b] Lu, X.; Li, Y.; Wang, W.; Chen, S.; Liu, T.; Jia, D.; Quan, X.; Sun, D.; Chang, A.K.; Gao, B. 3 beta-hydroxysteroid-DELTA 24 reductase (DHCR24) protects neuronal cells from apoptotic cell death induced by endoplasmic reticulum (ER) stress (2014), PLoS ONE, 9, e86753 .
[Zerenturk 2013] Zerenturk, E.J.; Sharpe, L.J.; Ikonen, E.; Brown, A.J. Desmosterol and DHCR24 unexpected new directions for a terminal step in cholesterol synthesis (2013), Prog. Lipid Res., 52, 666-680 .
[Kohlhaas 2021] Kohlhaas, J.; Jaeger, M.; Lust, L.; De La Torre, C.; Hecker, M.; Korff, T. Endothelial cells control vascular smooth muscle cell cholesterol levels by regulating 24-dehydrocholesterol reductase expression (2021), Exp. Cell Res., 399, 112446 .
[Mueller 2017] Mueller, C.; Hemmers, S.; Bartl, N.; Plodek, A.; Koerner, A.; Mirakaj, V.; Giera, M.; Bracher, F. New chemotype of selective and potent inhibitors of human delta 24-dehydrocholesterol reductase (2017), Eur. J. Med. Chem., 140, 305-320 .
[Yavuz 2021] Yavuz, U.; Alaylioglu, M.; Senguel, B.; Karras, S.N.; Gezen-Ak, D.; Dursun, E. Protein disulfide isomerase A3 might be involved in the regulation of 24-dehydrocholesterol reductase via vitamin D equilibrium in primary cortical neurons (2021), In Vitro Cell. Dev. Biol. Anim., 57, 704-714 .
[Koerner 2019] Koerner, A.; Zhou, E.; Mueller, C.; Mohammed, Y.; Herceg, S.; Bracher, F.; Rensen, P.C.N.; Wang, Y.; Mirakaj, V.; Giera, M. Inhibition of DELTA24-dehydrocholesterol reductase activates pro-resolving lipid mediator biosynthesis and inflammation resolution (2019), Proc. Natl. Acad. Sci. USA, 116, 20623-20634 .